Reaction: Periplasmic lipopolysaccharide group O:42 with a short O antigen polysaccharide (MNXM1092130) + undecaprenyl diphosphate (MNXM1364680) = Periplasmic O antigen group O:42 polysaccharide with a short chain length (15 repeat units) (MNXM1092338) + Core oligosaccharide lipid A (MNXM47647)
Not balanced or not checked.
Compounds:
- Periplasmic lipopolysaccharide group O:42 with a short O antigen polysaccharide (MNXM1092130; biggM:LPS42_ST)
- undecaprenyl diphosphate (MNXM1364680; chebi:53042), C55H92O7P2, charge 0, SMILES CC(C)=CCCC(C)=CCCC(C)=CCCC(C)=CCCC(C)=CCCC(C)=CCCC(C)=CCCC(C)=CCCC(C)=CCCC(C)=CCCC(C)=CCOP(=O)(O)OP(=O)(O)O
- Periplasmic O antigen group O:42 polysaccharide with a short chain length (15 repeat units) (MNXM1092338; biggM:OA42_ST)
- Core oligosaccharide lipid A (MNXM47647; biggM:colipa), C176H307N2O100P4, charge -7, SMILES CCCCCCCCCCCCCC(=O)OC(CCCCCCCCCCC)CC(=O)OC1C(NC(=O)CC(CCCCCCCCCCC)OC(=O)CCCCCCCCCCC)C(OCC2OC(OP(=O)([O-])O)C(NC(=O)CC(O)CCCCCCCCCCC)C(OC(=O)CC(O)CCCCCCCCCCC)C2O)OC(COC2(C(=O)[O-])CC(OC3(C(=O)[O-])CC(OC4(C(=O)[O-])CC(O)C(O)C(C(O)CO)O4)C(OC4OC(C)C(O)C(O)C4O)C(C(O)CO)O3)C(OC3OC(C(O)CO)C(OP(=O)([O-])O)C(OC4OC(C(O)COC5OC(C(O)CO)C(O)C(O)C5O)C(OP(=O)([O-])O)C(OC5OC(COC6OC(CO)C(O)C(O)C6O)C(O)C(OC6OC(CO)C(O)C(O)C6OC6OC(COC7OC(C(O)CO)C(O)C(O)C7O)C(O)C(O)C6O)C5O)C4O)C3O)C(C(O)CO)O2)C1OP(=O)([O-])O

The same reaction in each source database:
- BiGG: H+ + Undecaprenyl diphosphate + Periplasmic lipopolysaccharide group O:42 with a short O antigen polysaccharide = Core oligosaccharide lipid A + Periplasmic O antigen group O:42 polysaccharide with a short chain length (15 repeat units)

Names: Short O-antigen polysaccharide consisting of 15 repeat units group O:42 to lipopolysaccharide ligase

Source identifiers: BiGG OA42LST
MetaNetX MNXR159948
